Acetyl-coenzyme A synthetase, cytoplasmic (ACSS2, UniProt Q9NR19)

Organism: Homo sapiens
EC: 6.2.1.1

Reactions catalysed:
Adenosine triphosphate + Acetic acid + Coenzyme A => Adenosine monophosphate + Pyrophosphate + Acetyl-CoA
Adenosine triphosphate + Acetic acid <=> Pyrophosphate + Acetyl adenylate
Acetoacetyl-CoA + Adenosine monophosphate + Pyrophosphate => Acetyl adenylate + Acetaldehyde + Adenosine triphosphate
2-Hexaprenyl-6-methoxyphenol + Oxygen => 2-Hexaprenyl-6-methoxy-1,4-benzoquinone + Water

Function:
Activates acetate so that it can be used for lipid synthesis or for energy generation.